Caption: Folate biosynthesis through the shikimate-chorismate-folate (SCF) biosynthetic pathway. ADCL amino-deoxychorismate lyase; ADCS amino-deoxychorismate synthase; DHF dihydrofolate; DHP dihydropteroate; DHFR dihydrofolate reductase; DHPS dihydropteroate synthase; E-4-P erythrose-4-phosphate; GTP guanosine-5′-triphosphate; pABA para-aminobenzoic acid; PEP phosphoenolpyruvate; and THF tetrahydrofolate.
Paper: Review on Abyssomicins: Inhibitors of the Chorismate Pathway and Folate Biosynthesis. Carmen Sadaka, et al. Molecules. 2018 Jun;23(6):1371. PMC6100094, F1
Pathway figure: Folate biosynthesis through the shikimate-chorismate-folate (SCF) biosynthetic pathway
